glycine cleavage (MetaCyc pathway; reactions matched in BKMS-react)

1. glycine + [glycine-cleavage complex H protein] N6-[(R)-lipoyl]-L-lysine + H+ = [glycine-cleavage complex H protein] N6-aminomethyldihydrolipoyl-L-lysine + CO2
   enzyme: glycine dehydrogenase (aminomethyl-transferring) (EC 1.4.4.2) [Homo sapiens GLDC; Mus musculus Gldc; Saccharomyces cerevisiae S288C GCV2; Escherichia coli K-12 gcvP; Arabidopsis thaliana GLDP1, GLDP2; Bacillus subtilis subsp. subtilis str. 168 gcvPA, gcvPB]
   note: natural substrates, protein
   ids: MetaCyc GCVP-RXN
2. [glycine-cleavage complex H protein] N6-aminomethyldihydrolipoyl-L-lysine + tetrahydrofolate = [glycine-cleavage complex H protein] N6-dihydrolipoyl-L-lysine + 5,10-methylenetetrahydrofolate + ammonium
   enzyme: aminomethyltransferase (EC 2.1.2.10) [Homo sapiens AMT; Mus musculus Amt; Saccharomyces cerevisiae S288C GCV1; Escherichia coli K-12 gcvT; Arabidopsis thaliana GDCST; Bacillus subtilis subsp. subtilis str. 168 gcvT]
   note: natural substrates, protein
   ids: MetaCyc GCVT-RXN
3. [glycine-cleavage complex H protein] N6-dihydrolipoyl-L-lysine + NAD+ = [glycine-cleavage complex H protein] N6-[(R)-lipoyl]-L-lysine + NADH + H+
   enzyme: dihydrolipoyl dehydrogenase (EC 1.8.1.4) [Homo sapiens DLD; Mus musculus Dld; Saccharomyces cerevisiae S288C LPD1; Escherichia coli K-12 lpdA; Arabidopsis thaliana LPD1, LPD2; Bacillus subtilis subsp. subtilis str. 168 pdhD, bfmBC, acoL]
   note: A flavoprotein (FAD). A component of the multienzyme 2-oxo-acid dehydrogenase complexes. In the pyruvate dehydrogenase complex, it binds to the core of |FRAME: RXN0-1133 "EC 2.3.1.12, dihydrolipoyllysine-residue acetyltransferase"|, and catalyses oxidation of its dihydrolipoyl groups. It plays a similar role in the oxoglutarate and 3-methyl-2-oxobutanoate dehydrogenase complexes. Another substrate is the dihydrolipoyl group in the H-protein of the glycine-cleavage system (click here for diagram), in which it acts, together with |FRAME: GCVP-RXN "EC 1.4.4.2, glycine dehydrogenase (decarboxylating)"|, and |FRAME: GCVT-RXN "EC 2.1.2.10, aminomethyltransferase"|, to break down glycine. It can also use free dihydrolipoate, dihydrolipoamide or dihydrolipoyllysine as substrate. This enzyme was first shown to catalyse the oxidation of NADH by methylene blue; this activity was called diaphorase. The glycine cleavage system is composed of four components that only loosely associate: the P protein (|FRAME: GCVP-RXN "EC 1.4.4.2"|), the T protein (|FRAME: GCVT-RXN "EC 2.1.2.10"|), the L protein (|FRAME: 1.8.1.4-RXN "EC 1.8.1.4"|) and the lipoyl-bearing H protein |CITS: [15642479]|.; natural substrates, protein
   ids: MetaCyc RXN-8629
Gene names in square brackets are Swiss-Prot proteins with that EC number.